Cattleyatetronate A, Cattleyatetronate B biosynthetic gene cluster from Streptantibioticus cattleyicolor NRRL 8057 (MIBiG BGC0003305)

Organism: Streptantibioticus cattleyicolor NRRL 8057 (NCBI taxon 1003195)
Biosynthetic class: PKS, Type I
Locus: FQ859184, positions 1549804-1600549. Evidence linking the locus to the compound: Correlation of genomic and metabolomic data [doi:10.1039/D4SC04174G]
Annotation: completeness unknown, quality questionable.

Compounds
- Cattleyatetronate A: C15H14O6, 290.0790 Da; SMILES O=C1OCC(O)=C1C(/C=C/C=C/C=C/C(C)=C/C(O)=O)=O; structure evidence: NMR [doi:10.1039/D4SC04174G]; Mass spectrometry [doi:10.1039/D4SC04174G]
- Cattleyatetronate B: C15H16O5, 276.0998 Da; SMILES O=C1OCC(O)=C1C(/C=C/C=C/C=C/C(C)=C/CO)=O; structure evidence: NMR [doi:10.1039/D4SC04174G]; Mass spectrometry [doi:10.1039/D4SC04174G]

References: doi:10.1039/D4SC04174G